5-methoxyflavone
Homo sapiens, Comparative Toxicogenomics Database, MeSH C000605748

Interactions in context:
- 5-methoxyflavone inhibits the reaction [ABCB1 protein results in decreased uptake of Daunorubicin] (PMID 34217736)
- 5-methoxyflavone inhibits the reaction [ABCB1 protein results in decreased uptake of Rhodamine 123] (PMID 34217736)

Effects on cell and tissue processes:
- 5-methoxyflavone inhibits the reaction [IGF1 protein promotes the reaction [Estradiol results in increased cell population proliferation]], in MCF-7 Cells (PMID 17458902)
